SynGO synapse annotation of Pde10a
Organism: Mus musculus
Type: Gene Ontology causal activity model
Rationale: Cultured hippocampal neurons were immunostained for endogenous PDE10A, pre-synaptic marker protein synaptophysin (SYP) and postsynaptic marker PSD95 (DLG4). Confocal microscopy confirmed synaptic localization for PDE10A by partial co-localization with both marker proteins. The data does not support a more specific annotation to either pre- or post-synaptic compartments. --- The experimental data annotated here will be included in an upcoming manuscript (by the SynGO consortium) that describes the SynGO 1.2 update, when a PMID is available this annotation will be updated with the respective reference.. Experimental description: Microscopy experiments were performed in cultured hippocampal mouse neurons. antibody: ThermoFisher, PA5-31293, Rabbit, poly
Gene products: Pde10a

Annotated activities:
1. activity of Pde10a [cell-based assay, confocal microscopy, immunodetection assay: PMID 31171447]
   occurs in: synapse (part of glutamatergic synapse (part of cerebral cortex)) [PMID 31171447]